Kluyveromyces_marxianus-GEM: Tyrosine metabolism
Organism: Kluyveromyces marxianus
23 reactions and 14 genes.

1. 3-fumarylpyruvate fumarylhydrolase, EC 3.7.1.5
   3-fumarylpyruvate + H2O <-> fumarate + H+ + pyruvate  (mitochondrion)
   Genes: FMP41 [KLMA_20753]

2. 4-Hydroxyphenylacetaldehyde:NAD+ oxidoreductase, EC 1.2.1.5, 1.2.1.29, 1.2.1.53
   4-hydroxyphenylacetaldehyde + H2O + NAD <-> 4-hydroxyphenylacetate + H+ + NADH  (cytoplasm)
   Genes: ALD2 [KLMA_20673] or ALD4 [KLMA_50012] or ALD5 [KLMA_40404] or ALD6 [KLMA_10742] or aldA [KLMA_20672]

3. 4-Hydroxyphenylacetaldehyde:NADP+ oxidoreductase, EC 1.2.1.5
   4-hydroxyphenylacetaldehyde + H2O + NADP(+) <-> 4-hydroxyphenylacetate + H+ + NADPH  (cytoplasm)
   Genes: ALD2 [KLMA_20673] or ALD4 [KLMA_50012] or ALD5 [KLMA_40404] or ALD6 [KLMA_10742] or aldA [KLMA_20672]

4. 3,4-Dihydroxyphenylacetaldehyde:NAD+ oxidoreductase, EC 1.2.1.5, 1.2.1.29
   3,4-dihydroxyphenylacetaldehyde + H2O + NAD <-> 3,4-dihydroxyphenylacetate + H+ + NADH  (cytoplasm)
   Genes: ALD2 [KLMA_20673] or ALD4 [KLMA_50012] or ALD5 [KLMA_40404] or ALD6 [KLMA_10742] or aldA [KLMA_20672]

5. 3,4-Dihydroxyphenylacetaldehyde:NADP+ oxidoreductase, EC 1.2.1.5
   3,4-dihydroxyphenylacetaldehyde + H2O + NADP(+) <-> 3,4-dihydroxyphenylacetate + H+ + NADPH  (cytoplasm)
   Genes: ALD2 [KLMA_20673] or ALD4 [KLMA_50012] or ALD5 [KLMA_40404] or ALD6 [KLMA_10742] or aldA [KLMA_20672]

6. 3,4-Dihydroxyphenylacetaldehyde:NAD+ oxidoreductase, EC 1.2.1.5, 1.2.1.29
   3,4-dihydroxyphenylacetaldehyde + H2O + NAD <-> 3,4-dihydroxyphenylacetate + H+ + NADH  (mitochondrion)
   Genes: ALD2 [KLMA_20673] or ALD4 [KLMA_50012] or ALD5 [KLMA_40404] or ALD6 [KLMA_10742] or aldA [KLMA_20672]

7. 3,4-Dihydroxyphenylacetaldehyde:NADP+ oxidoreductase, EC 1.2.1.5
   3,4-dihydroxyphenylacetaldehyde + H2O + NADP(+) <-> 3,4-dihydroxyphenylacetate + H+ + NADPH  (mitochondrion)
   Genes: ALD2 [KLMA_20673] or ALD4 [KLMA_50012] or ALD5 [KLMA_40404] or ALD6 [KLMA_10742] or aldA [KLMA_20672]

8. 4-Hydroxyphenylethanol:NAD+ oxidoreductase, EC 1.1.1.90
   4-hydroxyphenylethanol + NAD <-> 4-hydroxyphenylacetaldehyde + H+ + NADH  (mitochondrion)
   Genes: KLMA_40148

9. 4-Hydroxyphenylacetaldehyde:NAD+ oxidoreductase, EC 1.2.1.5, 1.2.1.29, 1.2.1.53
   4-hydroxyphenylacetaldehyde + H2O + NAD <-> 4-hydroxyphenylacetate + H+ + NADH  (mitochondrion)
   Genes: ALD2 [KLMA_20673] or ALD4 [KLMA_50012] or ALD5 [KLMA_40404] or ALD6 [KLMA_10742] or aldA [KLMA_20672]

10. 4-Hydroxyphenylacetaldehyde:NADP+ oxidoreductase, EC 1.2.1.5
   4-hydroxyphenylacetaldehyde + H2O + NADP(+) <-> 4-hydroxyphenylacetate + H+ + NADPH  (mitochondrion)
   Genes: ALD2 [KLMA_20673] or ALD4 [KLMA_50012] or ALD5 [KLMA_40404] or ALD6 [KLMA_10742] or aldA [KLMA_20672]

11. 3,4-dihydroxyphenylethyleneglycol:NAD+ oxidoreductase, EC 1.1.1.1
   3,4-dihydroxyphenylethyleneglycol + NAD <-> 3,4-dihydroxymandelaldehyde + H+ + NADH  (cytoplasm)
   Genes: ADH1 [KLMA_40102] or ADH2 [KLMA_40220] or ADH3 [KLMA_80306] or ADH4 [KLMA_20158] or ADH4a [KLMA_20005] or SFA1 [KLMA_50315] or adh [KLMA_40624]

12. 3,4-Dihydroxymandelaldehyde:NAD+ oxidoreductase, EC 1.2.1.5
   3,4-dihydroxymandelaldehyde + H2O + NAD <-> 3,4-dihydroxymandelate + H+ + NADH  (cytoplasm)
   Genes: ALD2 [KLMA_20673] or ALD4 [KLMA_50012] or ALD5 [KLMA_40404] or ALD6 [KLMA_10742] or aldA [KLMA_20672]

13. 3,4-Dihydroxymandelaldehyde:NADP+ oxidoreductase, EC 1.2.1.5
   3,4-dihydroxymandelaldehyde + H2O + NADP(+) <-> 3,4-dihydroxymandelate + H+ + NADPH  (cytoplasm)
   Genes: ALD2 [KLMA_20673] or ALD4 [KLMA_50012] or ALD5 [KLMA_40404] or ALD6 [KLMA_10742] or aldA [KLMA_20672]

14. 3,4-Dihydroxymandelaldehyde:NAD+ oxidoreductase, EC 1.2.1.5
   3,4-dihydroxymandelaldehyde + H2O + NAD <-> 3,4-dihydroxymandelate + H+ + NADH  (mitochondrion)
   Genes: ALD2 [KLMA_20673] or ALD4 [KLMA_50012] or ALD5 [KLMA_40404] or ALD6 [KLMA_10742] or aldA [KLMA_20672]

15. 3,4-Dihydroxymandelaldehyde:NADP+ oxidoreductase, EC 1.2.1.5
   3,4-dihydroxymandelaldehyde + H2O + NADP(+) <-> 3,4-dihydroxymandelate + H+ + NADPH  (mitochondrion)
   Genes: ALD2 [KLMA_20673] or ALD4 [KLMA_50012] or ALD5 [KLMA_40404] or ALD6 [KLMA_10742] or aldA [KLMA_20672]

16. 3-Methoxy-4-hydroxyphenylacetaldehyde:NAD+ oxidoreductase, EC 1.2.1.5
   3-methoxy-4-hydroxyphenylacetaldehyde + H2O + NAD <-> H+ + homovanillate + NADH  (cytoplasm)
   Genes: ALD2 [KLMA_20673] or ALD4 [KLMA_50012] or ALD5 [KLMA_40404] or ALD6 [KLMA_10742] or aldA [KLMA_20672]

17. 3-Methoxy-4-hydroxyphenylacetaldehyde:NADP+ oxidoreductase, EC 1.2.1.5
   3-methoxy-4-hydroxyphenylacetaldehyde + H2O + NADP(+) <-> H+ + homovanillate + NADPH  (cytoplasm)
   Genes: ALD2 [KLMA_20673] or ALD4 [KLMA_50012] or ALD5 [KLMA_40404] or ALD6 [KLMA_10742] or aldA [KLMA_20672]

18. 3-Methoxy-4-hydroxyphenylacetaldehyde:NAD+ oxidoreductase, EC 1.2.1.5
   3-methoxy-4-hydroxyphenylacetaldehyde + H2O + NAD <-> H+ + homovanillate + NADH  (mitochondrion)
   Genes: ALD2 [KLMA_20673] or ALD4 [KLMA_50012] or ALD5 [KLMA_40404] or ALD6 [KLMA_10742] or aldA [KLMA_20672]

19. 3-Methoxy-4-hydroxyphenylacetaldehyde:NADP+ oxidoreductase, EC 1.2.1.5
   3-methoxy-4-hydroxyphenylacetaldehyde + H2O + NADP(+) <-> H+ + homovanillate + NADPH  (mitochondrion)
   Genes: ALD2 [KLMA_20673] or ALD4 [KLMA_50012] or ALD5 [KLMA_40404] or ALD6 [KLMA_10742] or aldA [KLMA_20672]

20. 3-Methoxy-4-hydroxyphenylglycolaldehyde:NAD+ oxidoreductase, EC 1.2.1.5
   3-methoxy-4-hydroxyphenylglycolaldehyde + H2O + NAD <-> 3-methoxy-4-hydroxymandelate + H+ + NADH  (cytoplasm)
   Genes: ALD2 [KLMA_20673] or ALD4 [KLMA_50012] or ALD5 [KLMA_40404] or ALD6 [KLMA_10742] or aldA [KLMA_20672]

21. 3-Methoxy-4-hydroxyphenylglycolaldehyde:NADP+ oxidoreductase, EC 1.2.1.5
   3-methoxy-4-hydroxyphenylglycolaldehyde + H2O + NADP(+) <-> 3-methoxy-4-hydroxymandelate + H+ + NADPH  (cytoplasm)
   Genes: ALD2 [KLMA_20673] or ALD4 [KLMA_50012] or ALD5 [KLMA_40404] or ALD6 [KLMA_10742] or aldA [KLMA_20672]

22. 3-Methoxy-4-hydroxyphenylglycolaldehyde:NAD+ oxidoreductase, EC 1.2.1.5
   3-methoxy-4-hydroxyphenylglycolaldehyde + H2O + NAD <-> 3-methoxy-4-hydroxymandelate + H+ + NADH  (mitochondrion)
   Genes: ALD2 [KLMA_20673] or ALD4 [KLMA_50012] or ALD5 [KLMA_40404] or ALD6 [KLMA_10742] or aldA [KLMA_20672]

23. 3-Methoxy-4-hydroxyphenylglycolaldehyde:NADP+ oxidoreductase, EC 1.2.1.5
   3-methoxy-4-hydroxyphenylglycolaldehyde + H2O + NADP(+) <-> 3-methoxy-4-hydroxymandelate + H+ + NADPH  (mitochondrion)
   Genes: ALD2 [KLMA_20673] or ALD4 [KLMA_50012] or ALD5 [KLMA_40404] or ALD6 [KLMA_10742] or aldA [KLMA_20672]

Genes: FMP41, ALD2, ALD4, ALD5, ALD6, aldA, KLMA_40148, ADH1, ADH2, ADH3, ADH4, ADH4a, SFA1, adh